Organism: Candida albicans
Source: iPTMnet
Note: the organism is that of the substrates

Substrates (phosphorylation sites) (1):
- CDC11 (septin): S395 (UniProt); PMID 17765684

Enzyme: GIN4
